hydrogen production VI (MetaCyc pathway; reactions matched in BKMS-react)

1. CO + H2O + 2 oxidized ferredoxin = CO2 + 2 reduced ferredoxin + 2 H+
   enzyme: anaerobic carbon-monoxide dehydrogenase (EC 1.2.7.4)
   note: natural substrates, generic, protein
   ids: KEGG R07157; MetaCyc 1.2.7.4-RXN; BRENDA BR36793
2. H2 + oxidized ferredoxin = reduced ferredoxin + 2 H+
   enzyme: hydrogen dehydrogenase (NADP+) (EC 1.12.1.3); ferredoxin hydrogenase (EC 1.12.7.2);  (EC 1.12.99); hydrogenase (acceptor) (EC 1.12.99.6) [Escherichia coli K-12 hyaB, hybC, hyaA, hybO]
   note: natural substrates, generic, protein
   ids: KEGG R00019; MetaCyc HYDROG-RXN; BRENDA BR40489
Gene names in square brackets are Swiss-Prot proteins with that EC number.